iY75_1357: Glutamate Metabolism
Organism: Escherichia coli str. K-12 substr. W3110
6 reactions and 10 genes.

1. Glutaminase, EC 6.3.5.2, 4.3.3.6, 6.3.5.5, 1.4.7.1, 6.3.5.4, 3.5.1.2, 6.3.4.2, 1.4.1.13, 3.5.1.38
   L-Glutamine + H2O => L-Glutamate + Ammonium  (periplasm)
   Genes: ansB

2. Glutaminase, EC 6.3.5.2, 4.3.3.6, 6.3.5.5, 1.4.7.1, 6.3.5.4, 3.5.1.2, 6.3.4.2, 1.4.1.13, 3.5.1.38
   L-Glutamine + H2O => L-Glutamate + Ammonium  (cytosol)
   Genes: pabB or Y7U_RS02495 or Y7U_RS08005

3. Glutamine synthetase, EC 6.3.1.2
   ATP + L-Glutamate + Ammonium => ADP + L-Glutamine + H+ + Phosphate  (cytosol)
   Genes: glnA or Y7U_RS06810

4. Glutamate synthase (NADPH), EC 1.4.1.13
   2-Oxoglutarate + L-Glutamine + H+ + NADPH => 2 L-Glutamate + NADP+  (cytosol)
   Genes: gltB and Y7U_RS16640

5. Glutamate Decarboxylase, EC 4.1.1.15
   L-Glutamate + H+ => 4-Aminobutanoate + CO2  (cytosol)
   Genes: Y7U_RS07840

6. Glutamate dehydrogenase (NADP), EC 1.4.1.13, 1.4.1.3, 1.4.1.4
   L-Glutamate + H2O + NADP+ <=> 2-Oxoglutarate + H+ + NADPH + Ammonium  (cytosol)
   Genes: Y7U_RS09225

Genes: pabB, Y7U_RS02495, Y7U_RS08005, ansB, glnA, Y7U_RS06810, Y7U_RS07840, Y7U_RS09225, gltB, Y7U_RS16640